Candidate Homo sapiens genes, from OCR of the figure and alias matching: MSE, SMS, SKI, DES

Caption: Sphingolipid pathway and subcellular localization of sphingolipid enzymes. The biosynthesis of sphingolipids begins in the endoplasmatic reticulum (ER)–Golgi network. Vesicular transport distributes sphingolipids to different compartments such as plasma membrane, and lysosome. Sphingolipids and a sphingomyelinase (Man) have been found in the mitochondrion. a/nSMase acid/neutral sphingonyelinase, a/nCDase acid/neutral ceramidase, nSMase neutral sphingomyelinase, SK1/2 sphingosine kinase 1/2, Man mitochondrial sphingomyelinase, GBA acid β-glucosidase, SMS sphingomyelinase synthase, DES dihydroceramide desaturase, GCS glucosylceramide synthase, SPT serine palmitoyl-CoA transferase
Paper: Novel Chemotherapeutic Drugs in Sphingolipid Cancer Research. Daniel Canals, et al. Handb Exp Pharmacol. ;(215):211-238. PMC3998523, F1
Pathway figure: Sphingolipid pathway and subcellular localization of sphingolipid enzymes
